EC 4.1.2.20: 2-dehydro-3-deoxyglucarate aldolase (BRENDA)
Reaction: 2-dehydro-3-deoxy-D-glucarate = pyruvate + 2-hydroxy-3-oxopropanoate
Class: Lyases > Carbon-carbon lyases > Aldehyde-lyases
Synonyms: 2-dehydro-3-deoxygalactarate aldolase, 2-keto-3-deoxy gluconate aldolase, 2-keto-3-deoxy-glucarate aldolase, 2-keto-3-deoxyglucarate aldolase, 2-keto-3-deoxygluconate-specific aldolase, 4-hydroxy-2-ketoheptane-1,7-dioate aldolase, 5-KDGluc aldolase, 5-Keto-4-deoxy-(D)-glucarate aldolase, 5-keto-4-deoxy-D-glucarate aldolase, aldolase, 2-keto-3-deoxy-D-glucarate, DDG aldolase, HpcH, KDG aldolase, KDG-specific aldolase, KDGA, KDGLucA, YagE, YfaU
BRENDA pathways: 4-hydroxyphenylacetate degradation; Entner Doudoroff pathway; degradation of pentoses; degradation of sugar acids; sulfated glycosaminoglycan metabolism
KEGG pathways: Ascorbate and aldarate metabolism; Microbial metabolism in diverse environments; Pentose phosphate pathway
MetaCyc pathways: 3,6-anhydro-alpha-L-galactopyranose degradation; 4-deoxy-L-threo-hex-4-enopyranuronate degradation; 4-hydroxyphenylacetate degradation; D-fructuronate degradation; D-galactarate degradation I; D-galacturonate degradation I; D-glucarate degradation I; D-glucosaminate degradation; Entner-Doudoroff pathway II (non-phosphorylative); Entner-Doudoroff pathway III (semi-phosphorylative); Entner-Doudoroff shunt; L-arabinose degradation IV

Wood, W.A. 2-Keto-3-deoxy-6-phosphogluconic and related aldolases (1972), The Enzymes, 3rd Ed. (Boyer, P. D. , ed. ), 7, 281-302.
Organisms: Escherichia coli, no activity in Bacillus subtilis
Protein: hexarate-grown [no activity in Bacillus subtilis]
Natural substrates and products: inducible enzyme [Escherichia coli]
Substrates and products: 2-dehydro-3-deoxy-D-glucarate -> pyruvate + tartronate semialdehyde [Escherichia coli]; Pyruvate + D-glyceraldehyde -> ? [Escherichia coli]; pyruvate + glycolaldehyde -> 2-oxo-4,5-dihydroxy-L-pentanoic acid [Escherichia coli]; Pyruvate + glyoxylate -> ? [Escherichia coli]; Pyruvate + L-glyceraldehyde -> ? [Escherichia coli]; pyruvate + tartronate semialdehyde -> 2-dehydro-3-deoxy-D-glucarate [Escherichia coli]; pyruvate + tartronate semialdehyde -> 5-dehydro-4-deoxy-D-glucarate [Escherichia coli]
Metals and ions: Co2+ (absolute cation requirement, activation in the order of increasing effectiveness: Mg2+, Co2+, Fe2+, Mn2+, Mo2+) [Escherichia coli]; Fe2+ (absolute cation requirement, activation in the order of increasing effectiveness: Mg2+, Co2+, Fe2+, Mn2+, Mo2+) [Escherichia coli]; Mg2+ (absolute cation requirement, activation in the order of increasing effectiveness: Mg2+, Co2+, Fe2+, Mn2+, Mo2+) [Escherichia coli]; Mn2+ (absolute cation requirement, activation in the order of increasing effectiveness: Mg2+, Co2+, Fe2+, Mn2+, Mo2+) [Escherichia coli]; Mo2+ (absolute cation requirement, activation in the order of increasing effectiveness: Mg2+, Co2+, Fe2+, Mn2+, Mo2+) [Escherichia coli]

Fish, D.C.; Blumenthal, H.J. 2-keto-3-deoxy-D-Glucarate aldolase (1966), Methods Enzymol., 9, 529-534.
Organisms: Escherichia coli, Escherichia coli CR63MA
Substrates and products: 2-dehydro-3-deoxy-D-glucarate -> pyruvate + tartronate semialdehyde [Escherichia coli, Escherichia coli CR63MA]; 5-dehydro-4-deoxy-D-glucarate -> pyruvate + tartronate semialdehyde [Escherichia coli, Escherichia coli CR63MA]; pyruvate + glycolaldehyde -> 2-oxo-4,5-dihydroxy-L-pentanoic acid [Escherichia coli, Escherichia coli CR63MA]
Metals and ions: Co2+ (absolute cation requirement, activation in the order of increasing effectiveness: Mg2+, Co2+, Fe2+, Mn2+, Mo2+) [Escherichia coli]; Fe2+ (absolute cation requirement, activation in the order of increasing effectiveness: Mg2+, Co2+, Fe2+, Mn2+, Mo2+) [Escherichia coli]; Mg2+ (absolute cation requirement, activation in the order of increasing effectiveness: Mg2+, Co2+, Fe2+, Mn2+, Mo2+) [Escherichia coli]; Mn2+ (absolute cation requirement, activation in the order of increasing effectiveness: Mg2+, Co2+, Fe2+, Mn2+, Mo2+) [Escherichia coli]; Mo2+ (absolute cation requirement, activation in the order of increasing effectiveness: Mg2+, Co2+, Fe2+, Mn2+, Mo2+) [Escherichia coli]
Inhibitors (-): CN- (reversed by Mg2+ and Co2+, but not by Fe2+) [Escherichia coli]; diphosphate [Escherichia coli]; EDTA [Escherichia coli]; F- [Escherichia coli]
pH optimum: 7.7-8.6 [Escherichia coli]
pH stability: 6-7.5 (stable) [Escherichia coli]

Jeffcoat, R.; Dagley, S. Bacterial hydrolases and aldolases in evolution (1973), Nature New Biol., 241, 186-187.
Organisms: Klebsiella aerogenes
Substrates and products: 5-dehydro-4-deoxy-D-glucarate -> pyruvate + tartronate semialdehyde
Metals and ions: Mg2+ (required)

Marsh, C.A. An enzymatic determination of D-glucaric acid by conversion to pyruvate (1985), Anal. Biochem., 145, 266-272.
Organisms: Escherichia coli, Escherichia coli NCTC 10418
Substrates and products: 2-dehydro-3-deoxy-D-glucarate -> pyruvate + tartronate semialdehyde [Escherichia coli, Escherichia coli NCTC 10418]
Application: analysis (enzymatic determination of D-glucaric acid) [Escherichia coli]

Blumenthal, H.J.; Lucuta, V.L.; Blumenthal, D.C. Specific enzymatic assay for D-glucarate in human serum (1990), Anal. Biochem., 185, 286-293.
Organisms: Escherichia coli
Natural substrates and products: glucarate catabolic enzyme
Substrates and products: 2-dehydro-3-deoxy-D-glucarate -> pyruvate + tartronate semialdehyde; 5-dehydro-4-deoxy-D-glucarate -> pyruvate + tartronate semialdehyde
Application: analysis (specific enzymatic assay for D-glucarate in human serum)

Hubbard, B.K.; Koch, M.; Palmer, D.R.J.; Babbitt, P.C.; Gerlt, J.A. Evolution of enzymatic activities in the enolase superfamily: characterization of the (D)-glucarate/galactarate catabolic pathway in Escherichia coli (1998), Biochemistry, 37, 14369-14375.
Organisms: Escherichia coli, Escherichia coli CR63MA
Natural substrates and products: glucarate catabolic enzyme [Escherichia coli, Escherichia coli CR63MA]
KM: 0.000065 mM for 5-dehydro-4-deoxy-D-glucarate [Escherichia coli]
kcat: 27.3 s-1 for 5-dehydro-4-deoxy-D-glucarate [Escherichia coli]
Cloning: expression in Escherichia coli BL21 [Escherichia coli]

Blackwell, N.C.; Cullis, P.M.; Cooper, R.A.; Izard, T. Rhombohedral crystals of 2-dehydro-3-deoxygalactarate aldolase from Escherichia coli (1999), Acta Crystallogr. Sect. D, 55, 1368-1369.
Organisms: Escherichia coli
Substrates and products: 2-dehydro-3-deoxy-D-glucarate <=> pyruvate + tartronate semialdehyde
Specific activity: 180 µmol/min/mg
pH optimum: 8 (assay at)
Crystal structure: hanging drop vapor diffusion method

Izard, T.; Blackwell, N.C. Crystal structures of the metal-dependent 2-dehydro-3-deoxy-galactarate aldolase suggest a novel reaction mechanism (2000), EMBO J., 19, 3849-3856.
Organisms: Escherichia coli
Protein: garL (P23522)
Reaction and mechanism: 2-dehydro-3-deoxy-D-glucarate = pyruvate + 2-hydroxy-3-oxopropanoate (mechanism)
Metals and ions: Co2+ (requirement for divalent metal ion such as Mn2+, Mg2+ or Co2+); Mg2+ (requirement for divalent metal ion such as Mn2+, Mg2+ or Co2+); Mn2+ (requirement for divalent metal ion such as Mn2+, Mg2+ or Co2+)
Subunits: hexamer (crystallographic data)
Crystal structure: complexed with pyruvate
Purification: homogeneity

Li, X.; Huang, H.; Song, X.; Wang, Y.; Xu, H.; Teng, M.; Gong, W. Purification, crystallization and preliminary crystallographic studies on 2-dehydro-3-deoxygalactarate aldolase from Leptospira interrogans (2006), Acta Crystallogr. Sect. F, 62, 1269-1270.
Organisms: Leptospira interrogans
Substrates and products: 2-dehydro-3-deoxy-D-glucarate -> pyruvate + tartronate semialdehyde
Metals and ions: Mg2+ (required); Mn2+ (required)
Crystal structure: hanging drop vapour diffusion method with 10% PEG 8000, 100 mM Tris-HCl buffer pH 6.8 and 20 mM MnCl2
Cloning: expressed in Escherichia coli BL21 (DE3) cells
Purification: DEAE-Sepharose column chromatography and Superdex 75 gel filtration
Names used: 2-dehydro-3-deoxygalactarate aldolase; DDG aldolase

Rea, D.; Hovington, R.; Rakus, J.F.; Gerlt, J.A.; Fueloep, V.; Bugg, T.D.; Roper, D.I. Crystal structure and functional assignment of YfaU, a metal ion dependent class II aldolase from Escherichia coli K12 (2008), Biochemistry, 47, 9955-9965.
Organisms: Escherichia coli
Protein: garL (P23522)
Substrates and products: 2-dehydro-3-deoxy-L-rhamnonate -> ?; 2-keto-3-deoxy-L-lyxonate -> ?; 2-keto-3-deoxy-L-mannonate -> ?; 4-hydroxy-2-ketoheptane-1,7-dioate -> pyruvate + succinic semialdehyde; 4-hydroxy-2-ketohexanoic acid -> ?; 4-hydroxy-2-ketopentanoic acid -> ?
Metals and ions: Mg2+; Ni2+
KM: 0.05 mM for 4-hydroxy-2-ketohexanoic acid (data for Ni2+-activated YfaU); 0.078 mM for 2-dehydro-3-deoxy-L-rhamnonic acid (data for Mg2+-activated YfaU); 0.1 mM for 4-hydroxy-2-ketoheptane-1,7-dioate (data for Ni2+-activated YfaU); 0.1 mM for 4-hydroxy-2-ketopentanoic acid (data for Ni2+-activated YfaU); 0.14 mM for 2-keto-3-deoxy-L-mannonate (data for Mg2+-activated YfaU); 0.15 mM for 4-hydroxy-2-ketoheptane-1,7-dioate (data for Mg2+-activated YfaU); 0.8 mM for 2-keto-3-deoxy-L-lyxonate (data for Mg2+-activated YfaU)
kcat: 0.3 s-1 for 2-keto-3-deoxy-L-lyxonate (data for Mg2+-activated YfaU); 0.3 s-1 for 2-keto-3-deoxy-L-mannonate (data for Mg2+-activated YfaU); 0.4 s-1 for 2-dehydro-3-deoxy-L-rhamnonic acid (data for Mg2+-activated YfaU); 0.54 s-1 for 4-hydroxy-2-ketoheptane-1,7-dioate (data for Mg2+-activated YfaU); 299 s-1 for 4-hydroxy-2-ketoheptane-1,7-dioate (data for Ni2+-activated YfaU); 396 s-1 for 4-hydroxy-2-ketopentanoic acid (data for Ni2+-activated YfaU); 447 s-1 for 4-hydroxy-2-ketohexanoic acid (data for Ni2+-activated YfaU)
pH optimum: 8 (activity assay)
Crystal structure: the crystal structure of apo-YfaU is determined to 1.39 A resolution and the structure of a Mg2+-pyruvate product complex to 1.93 A resolution
Cloning: into the plasmid pT7 for expression in Escherichia coli B834DE3 pLacIRARE2 cells
Purification: using metal affinity and size exclusion chromatography
Names used: 4-hydroxy-2-ketoheptane-1,7-dioate aldolase; HpcH; YfaU

Reher, M.; Fuhrer, T.; Bott, M.; Schoenheit, P. The nonphosphorylative Entner-Doudoroff pathway in the thermoacidophilic euryarchaeon Picrophilus torridus involves a novel 2-keto-3-deoxygluconate-specific aldolase (2010), J. Bacteriol., 192, 964-974.
Organisms: Picrophilus torridus
Substrates and products: 2-dehydro-3-deoxy-6-phospho-D-gluconate -> pyruvate + glyceraldehyde-3-phosphate; 2-dehydro-3-deoxy-D-gluconate -> pyruvate + glyceraldehyde (the enzyme is highly specific for 2-dehydro-3-deoxy-D-gluconate with up to 2000fold higher catalytic efficiency compared to 2-dehydro-3-deoxy-6-phosphogluconate)
KM: 0.3 mM for 2-dehydro-3-deoxy-D-gluconate (at 60°C in 50 mM sodium phosphate buffer (pH 6.2)); 8 mM for 2-dehydro-3-deoxy-6-phospho-D-gluconate (at 60°C in 50 mM sodium phosphate buffer (pH 6.2))
kcat: 0.34 s-1 for 2-dehydro-3-deoxy-6-phospho-D-gluconate (at 60°C in 50 mM sodium phosphate buffer (pH 6.2)); 26.7 s-1 for 2-dehydro-3-deoxy-D-gluconate (at 60°C in 50 mM sodium phosphate buffer (pH 6.2))
kcat/KM: 0.04 mM-1 s-1 for 2-dehydro-3-deoxy-6-phospho-D-gluconate (at 60°C in 50 mM sodium phosphate buffer (pH 6.2)); 89 mM-1 s-1 for 2-dehydro-3-deoxy-D-gluconate (at 60°C in 50 mM sodium phosphate buffer (pH 6.2))
Specific activity: 0.14 µmol/min/mg (crude extract, at 60°C in 50 mM sodium phosphate buffer (pH 6.2)); 48 µmol/min/mg (after 343fold purification, at 60°C in 50 mM sodium phosphate buffer (pH 6.2))
Function: metabolism (Picrophilus torridus degrades glucose via a strictly nonphosphorylative Entner-Doudoroff pathway with a 2-keto-3-deoxygluconate-specific aldolase)
Source tissue: culture condition:glucose-grown cell
Subunits: homotetramer (4 * 32000, SDS-PAGE)
Molecular weight: 32000 Da (4 * 32000, SDS-PAGE); 120000 Da (gel filtration)
pH optimum: 5.5
pH range: 4.5-7.5
Temperature optimum: 65 °C
Thermal stability: 70-90 °C (at 70°C, the enzyme does not lose activity upon incubation for 2 h. The half-lives of the enzyme at 80°C and 90°C are 20 min and 15 min, respectively)
Cloning: expressed in Escherichia coli BL21 CodonPlus (DE3)-RIL cells
Purification: ammonium sulfate precipitation, phenyl-Sepharose column chromatography, UnoQ5 column chromatography, and Superdex 200 gel filtration
Names used: 2-keto-3-deoxygluconate-specific aldolase; KDG-specific aldolase; KDGA

Bhaskar, V.; Kumar, M.; Manicka, S.; Tripathi, S.; Venkatraman, A.; Krishnaswamy, S. Identification of biochemical and putative biological role of a xenolog from Escherichia coli using structural analysis (2011), Proteins, 79, 1132-1142.
Organisms: Escherichia coli
Protein: yagE (P75682)
Substrates and products: 2-dehydro-3-deoxy-D-galactonate -> ?; pyruvate + glyceraldehyde -> ?
Function: physiological function (overexpression of YagE increases cell viability in the presence of certain bactericidal antibiotics, indicating a putative biological role of YagE as a prophage encoded virulence factor enabling the survival of bacteria in the presence of certain antibiotics)
Subunits: tetramer (x-ray crystallography)
Crystal structure: micro batch method, cocrystallization of YagE with 2-keto-3-deoxy galactonate and with pyruvate and glyceraldehyde in 100 mM HEPES pH 6.5, 200 mM MgCl2, 15% (w/v) PEG 3350, 50 mM pyruvate, and 50 mM glyceraldehyde
Cloning: expressed in Escherichia coli BL21 (DE3) cells
Names used: 2-keto-3-deoxy gluconate aldolase; KDG aldolase; KDGA; YagE